Glycan: (Gal)1 (GalNAc)1 (Neu5Ac)4
KEGG glycan G12258

[Properties]
- Mass: 1548.4
- Composition: (Gal)1 (GalNAc)1 (Neu5Ac)4

[Cross-references]
- CCSD
- GlyTouCan: G14533ZS
- JCGGDB: JCGG-STR015914
